PRKX (Homo sapiens): relations recorded in Comparative Toxicogenomics Database
Gene-to-gene relations here were derived automatically, often by joining two papers through a shared chemical. They need not mean that one gene acts on the other.

PRKX has its expression controlled by NOG [PMID 27188386].
PRKX is affected by 17beta-estradiol [PMID 17404688]; 4,4'-sulfonyldiphenol [PMID 31601247]; Aflatoxin B2 alpha [PMID 30157460]; Copper [PMID 20971185]; Lactic Acid [PMID 30851411]; N(alpha)-methyl-L-tryptophan [PMID 31054353]; acrylamide [PMID 32763439]; aflatoxin B1 [PMID 19770486, 20106945, 27153756, 30157460]; aristolochic acid A [PMID 33212167]; benzene [PMID 19162166]; benzo[a]pyrene [PMID 20106945, 22228805, 27901495, 32234424]; cisplatin [PMID 27392435]; cyclosporin A [PMID 20106945, 27989131]; daunorubicin [PMID 26537877, 28940058]; dexamethasone [PMID 16144937]; dorsomorphin [PMID 27188386]; doxorubicin [PMID 26537877, 28940058, 29803840, 30031762]; ethyl methanesulfonate [PMID 23649840]; etoposide [PMID 29397400]; formaldehyde [PMID 23649840]; fulvestrant [PMID 31601247]; hydroquinone O-beta-D-glucopyranoside [PMID 17103032]; mercury dibromide [PMID 26272509, 27188386]; methyl methanesulfonate [PMID 23649840]; mitoxantrone [PMID 26537877, 28940058].
PRKX is affected by nickel atom [PMID 24768652, 25583101]; nickel sulfate [PMID 22714537]; paracetamol [PMID 26690555]; potassium chromate [PMID 22714537]; progesterone [PMID 17404688]; sunitinib [PMID 31533062]; testosterone [PMID 33359661]; valproic acid [PMID 23179753, 27188386].